HAUS7
Organism: Homo sapiens
Identifier: Q99871
Protein name: HAUS augmin-like complex subunit 7

Regulation collected from pathway and interaction resources:
1. Transcription factors without a cited paper, each represses transcription of HAUS7: CTCF [ORegAnno, PAZAR, DoRothEA confidence A]
2. Binding partners, no direction known: HAUS6 [HINT, IntAct; PMID 19369198, 33961781, 36114186]; UCHL5 [HPRD, Lit-BM-17; PMID 11163772]

Intercellular roles and location: intracellular